Type: protein
Organism: Homo sapiens

Curated causal relations that act on it:
- Ub:E2 (complex: E2 conjugating enzyme, Ubiquitin) up-regulates the activity of [this protein] by ubiquitination.
  Evidence (PMID 34199813; Homo sapiens): The ubiquitination process is mediated sequentially by three classes of enzymes consisting of a Ub-activating enzyme E1, a Ub-conjugating enzyme E2, and a Ub ligase E3. Ub is first activated by E1 in an adenosine 5′-triphosphate (ATP)-dependent manner t

Regulated entity: SH3RF2
Identifier: Q8TEC5
Protein name: E3 ubiquitin-protein ligase SH3RF2